A biosynthetic gene cluster
Organism: Moorea producens 19L (NCBI taxon 276768)
Biosynthetic class: PKS
Locus: GQ412749.1
Annotation: completeness unknown, quality questionable.

Genes, in cluster order
- curM (ACV42478.1; 2211 aa, + strand): polyketide synthase. predicted role: biosynthetic; domain order PKS_KS(Hybrid-KS) - PKS_AT - PKS_KR - ACP - Thioesterase
- ACV42479.1 (336 aa, + strand): hypothetical protein
- ACV42480.1 (355 aa, + strand): putative tRNA 2-selenouridine synthase
- ACV42481.1 (1156 aa, - strand): putative adenylate/guanylate cyclase. predicted role: regulatory

References: PMID 19835378, doi:10.1021/jo00085a006

This cluster makes curacin A (MIBiG BGC0000043).

Compounds
- curacin A: C23H35NOS, 373.2439 Da; SMILES CO[C@H](CC\C(C)=C\C=C\CC\C=C/[C@H]1CSC(=N1)[C@@H]1C[C@@H]1C)CC=C; bioactivity: cytotoxic; structure evidence: NMR [doi:10.1021/jo00085a006]; database ids pubchem:6438908, npatlas:NPA03438